XTP/dITP diphosphatase
Rhea reaction RHEA:28610 (part 1 of 2)

Enzyme classification: EC 3.6.1.66, XTP/dITP diphosphatase; EC 3.6.1.9, nucleotide diphosphatase
Equation: XTP + H2O = XMP + diphosphate + H(+)
Left side:
- XTP [XTP(4−)]: CHEBI:61314; formula C10H11N4O15P3, charge -4; SMILES O=c1[nH]c(=O)c2ncn([C@@H]3O[C@H](COP(=O)([O-])OP(=O)([O-])OP(=O)([O-])[O-])[C@@H](O)[C@H]3O)c2[nH]1
- H2O [water]: CHEBI:15377; formula H2O, charge 0; SMILES O
Right side:
- XMP [5'-xanthylate(2−)]: CHEBI:57464; formula C10H11N4O9P, charge -2; SMILES O=c1[nH]c(=O)c2ncn([C@@H]3O[C@H](COP(=O)([O-])[O-])[C@@H](O)[C@H]3O)c2[nH]1
- diphosphate [diphosphate(3−)]: CHEBI:33019; formula HO7P2, charge -3; SMILES O=P([O-])([O-])OP(=O)([O-])O
- H(+) [hydron]: CHEBI:15378; formula H, charge 1; SMILES [H+]
Reaction SMILES (left to right): O=C1NC(=O)C2=C(N1)N([C@@H]1O[C@H](COP(=O)([O-])OP(=O)([O-])OP(=O)([O-])[O-])[C@@H](O)[C@H]1O)C=N2.[H]O[H]>>O=C1NC(=O)C2=C(N1)N([C@@H]1O[C@H](COP(=O)([O-])[O-])[C@@H](O)[C@H]1O)C=N2.O=P([O-])([O-])OP(=O)([O-])O.[H+]
Status: approved, chemically balanced.
Gene Ontology function: GO:0036222 XTP diphosphatase activity
Cross-references: Reactome R-HSA-2509831.6; EcoCyc RXN0-1603; MetaCyc RXN0-1603; KEGG R02720
Specific form of: a ribonucleoside 5'-triphosphate + H2O = a ribonucleoside 5'-phosphate + diphosphate + H(+) (RHEA:23996)

Enzymes curated in Swiss-Prot (316 proteins, 315 organisms):
- Archaeoglobus fulgidus (strain ATCC 49558 / DSM 4304 / JCM 9628 / NBRC 100126 / VC-16): AF_2237, dITP/XTP pyrophosphatase (O28046; experimental; PMID:11452035)
- Escherichia coli (strain K12): rdgB, dITP/XTP pyrophosphatase (P52061; experimental; PMID:12297000, PMID:17976651)
- Homo sapiens (Human): ITPA, Inosine triphosphate pyrophosphatase (Q9BY32; physiological direction left-to-right; experimental; PMID:11278832)
- Methanocaldococcus jannaschii (strain ATCC 43067 / DSM 2661 / JAL-1 / JCM 10045 / NBRC 100440) (Methanococcus jannaschii): MJ0226, dITP/XTP pyrophosphatase (Q57679; experimental; PMID:10404228, PMID:11452035)
- Acholeplasma laidlawii (strain PG-8A): ACL_0869, dITP/XTP pyrophosphatase (A9NGK2; by sequence model)
- Acidobacterium capsulatum (strain ATCC 51196 / DSM 11244 / BCRC 80197 / JCM 7670 / NBRC 15755 / NCIMB 13165 / 161): ACP_0104, dITP/XTP pyrophosphatase (C1F8I0; by sequence model)
- Acidovorax ebreus (strain TPSY) (Diaphorobacter sp. (strain TPSY)): Dtpsy_0857, dITP/XTP pyrophosphatase (B9MEJ9; by sequence model)
- Acidovorax sp. (strain JS42): Ajs_0922, dITP/XTP pyrophosphatase (A1W4I7; by sequence model)
- Acinetobacter baumannii (strain AB0057): AB57_0572, dITP/XTP pyrophosphatase (B7I4X1; by sequence model)
- Acinetobacter baumannii (strain AB307-0294): ABBFA_003065, dITP/XTP pyrophosphatase (B7H0A1; by sequence model)
- Acinetobacter baumannii (strain ACICU): ACICU_00479, dITP/XTP pyrophosphatase (B2I3B3; by sequence model)
- Acinetobacter baumannii (strain ATCC 17978 / DSM 105126 / CIP 53.77 / LMG 1025 / NCDC KC755 / 5377): A1S_0468, dITP/XTP pyrophosphatase (A3M1X9; by sequence model)
- Acinetobacter baylyi (strain ATCC 33305 / BD413 / ADP1): ACIAD0526, dITP/XTP pyrophosphatase (Q6FEQ6; by sequence model)
- Aedes aegypti (Yellowfever mosquito) (Culex aegypti): AAEL008605, Inosine triphosphate pyrophosphatase (Q16YB3; physiological direction left-to-right; by sequence model)
- Agrobacterium fabrum (strain C58 / ATCC 33970) (Agrobacterium tumefaciens (strain C58)): Atu0326, dITP/XTP pyrophosphatase (Q8UIG9; by sequence model)
- Ajellomyces capsulatus (strain G186AR / H82 / ATCC MYA-2454 / RMSCC 2432) (Darling's disease fungus) (Histoplasma capsulatum): HCBG_02177, Inosine triphosphate pyrophosphatase (C0NE84; physiological direction left-to-right; by sequence model)
- Albidiferax ferrireducens (strain ATCC BAA-621 / DSM 15236 / T118) (Rhodoferax ferrireducens): Rfer_1630, dITP/XTP pyrophosphatase (Q21XZ3; by sequence model)
- Aliarcobacter butzleri (strain RM4018) (Arcobacter butzleri): Abu_0586, dITP/XTP pyrophosphatase (A8ESC9; by sequence model)
- Anaeromyxobacter dehalogenans (strain 2CP-C): Adeh_3360, dITP/XTP pyrophosphatase (Q2IEX2; by sequence model)
- Anaeromyxobacter sp. (strain Fw109-5): Anae109_3424, dITP/XTP pyrophosphatase (A7HFW2; by sequence model)
- Anopheles gambiae (African malaria mosquito): AGAP008374, Inosine triphosphate pyrophosphatase (Q7Q4F5; physiological direction left-to-right; by sequence model)
- Aquifex aeolicus (strain VF5): aq_202, dITP/XTP pyrophosphatase (O66580; by sequence model)
- Arabidopsis thaliana (Mouse-ear cress): At4g13720, Inosine triphosphate pyrophosphatase (Q8L968; physiological direction left-to-right; by sequence model)
- Aromatoleum aromaticum (strain DSM 19018 / LMG 30748 / EbN1) (Azoarcus sp. (strain EbN1)): AZOSEA12920, dITP/XTP pyrophosphatase (Q5P5J5; by sequence model)
- Aspergillus fumigatus (strain ATCC MYA-4609 / CBS 101355 / FGSC A1100 / Af293) (Neosartorya fumigata): AFUA_5G05560, Inosine triphosphate pyrophosphatase (Q4WTN9; physiological direction left-to-right; by sequence model)
- Aspergillus nidulans (strain FGSC A4 / ATCC 38163 / CBS 112.46 / NRRL 194 / M139) (Emericella nidulans): AN8861, Inosine triphosphate pyrophosphatase (C8V9B7; physiological direction left-to-right; by sequence model)
- Aspergillus oryzae (strain ATCC 42149 / RIB 40) (Yellow koji mold): AO090010000228, Inosine triphosphate pyrophosphatase (Q2TX99; physiological direction left-to-right; by sequence model)
- Bacillus anthracis: BA_4714, dITP/XTP pyrophosphatase (Q81LB0; by sequence model)
- Bacillus cereus (strain ATCC 10987 / NRS 248): BCE_4585, dITP/XTP pyrophosphatase (Q72ZT2; by sequence model)
- Bacillus cereus (strain ATCC 14579 / DSM 31 / CCUG 7414 / JCM 2152 / NBRC 15305 / NCIMB 9373 / NCTC 2599 / NRRL B-3711): BC_4493, dITP/XTP pyrophosphatase (Q817P4; by sequence model)
- Bacillus cereus (strain ZK / E33L): BCE33L4233, dITP/XTP pyrophosphatase (Q633V5; by sequence model)
- Bacillus licheniformis (strain ATCC 14580 / DSM 13 / JCM 2505 / CCUG 7422 / NBRC 12200 / NCIMB 9375 / NCTC 10341 / NRRL NRS-1264 / Gibson 46): BLi02984, dITP/XTP pyrophosphatase (Q65GG3; by sequence model)
- Bacillus subtilis (strain 168): ysnA, dITP/XTP pyrophosphatase (P94558; by sequence model)
- Bacillus thuringiensis subsp. konkukian (strain 97-27): BT9727_4217, dITP/XTP pyrophosphatase (Q6HD43; by sequence model)
- Bacteroides fragilis (strain YCH46): BF4588, dITP/XTP pyrophosphatase (Q64MG2; by sequence model)
- Bacteroides thetaiotaomicron (strain ATCC 29148 / DSM 2079 / JCM 5827 / CCUG 10774 / NCTC 10582 / VPI-5482 / E50): BT_3128, dITP/XTP pyrophosphatase (Q8A327; by sequence model)
- Bartonella henselae (strain ATCC 49882 / DSM 28221 / CCUG 30454 / Houston 1) (Rochalimaea henselae): BH00540, dITP/XTP pyrophosphatase (Q6G565; by sequence model)
- Bartonella quintana (strain Toulouse) (Rochalimaea quintana): BQ00480, dITP/XTP pyrophosphatase (Q6G1E6; by sequence model)
- Batrachochytrium dendrobatidis (strain JAM81 / FGSC 10211) (Frog chytrid fungus): BATDEDRAFT_13412, Inosine triphosphate pyrophosphatase (F4P9L8; physiological direction left-to-right; by sequence model)
- Bdellovibrio bacteriovorus (strain ATCC 15356 / DSM 50701 / NCIMB 9529 / HD100): Bd2701, dITP/XTP pyrophosphatase (Q6MJR8; by sequence model)
- Bifidobacterium animalis subsp. lactis (strain AD011): BLA_0275, dITP/XTP pyrophosphatase (B8DVS6; by sequence model)
- Bifidobacterium longum (strain DJO10A): BLD_1030, dITP/XTP pyrophosphatase (B3DTK7; by sequence model)
- Bifidobacterium longum (strain NCC 2705): BL0285, dITP/XTP pyrophosphatase (Q8G7I1; by sequence model)
- Bifidobacterium longum subsp. infantis (strain ATCC 15697 / DSM 20088 / JCM 1222 / NCTC 11817 / S12): Blon_0412, dITP/XTP pyrophosphatase (B7GN27; by sequence model)
- Bordetella bronchiseptica (strain ATCC BAA-588 / NCTC 13252 / RB50) (Alcaligenes bronchisepticus): BB2956, dITP/XTP pyrophosphatase (Q7WI95; by sequence model)
- Bordetella parapertussis (strain 12822 / ATCC BAA-587 / NCTC 13253): BPP2990, dITP/XTP pyrophosphatase (Q7W6C6; by sequence model)
- Bordetella pertussis (strain Tohama I / ATCC BAA-589 / NCTC 13251): BP1593, dITP/XTP pyrophosphatase (Q7VXX8; by sequence model)
- Borrelia duttonii (strain Ly): BDU_248, dITP/XTP pyrophosphatase (B5RL72; by sequence model)
- Borrelia garinii subsp. bavariensis (strain ATCC BAA-2496 / DSM 23469 / PBi) (Borreliella bavariensis): BG0249, dITP/XTP pyrophosphatase (Q662B8; by sequence model)
- Borrelia recurrentis (strain A1): BRE_247, dITP/XTP pyrophosphatase (B5RR63; by sequence model)
- Borreliella afzelii (strain PKo) (Borrelia afzelii): BAPKO_0256, dITP/XTP pyrophosphatase (Q0SNR4; by sequence model)
- Borreliella burgdorferi (strain ATCC 35210 / DSM 4680 / CIP 102532 / B31) (Borrelia burgdorferi): BB_0247, dITP/XTP pyrophosphatase (O51263; by sequence model)
- Borreliella burgdorferi (strain ZS7) (Borrelia burgdorferi): BbuZS7_0252, dITP/XTP pyrophosphatase (B7J1H5; by sequence model)
- Bos taurus (Bovine): ITPA, Inosine triphosphate pyrophosphatase (Q2KIC5; physiological direction left-to-right; by sequence model)
- Bradyrhizobium diazoefficiens (strain JCM 10833 / BCRC 13528 / IAM 13628 / NBRC 14792 / USDA 110): bll0673, dITP/XTP pyrophosphatase (Q89WK5; by sequence model)
- Bradyrhizobium sp. (strain BTAi1 / ATCC BAA-1182): BBta_0185, dITP/XTP pyrophosphatase (A5E8I8; by sequence model)
- Brucella melitensis biotype 1 (strain ATCC 23456 / CCUG 17765 / NCTC 10094 / 16M): BMEI1772, dITP/XTP pyrophosphatase (P64305; by sequence model)
- Brucella suis biovar 1 (strain 1330): BR0175, dITP/XTP pyrophosphatase (P64306; by sequence model)
- Burkholderia mallei (strain ATCC 23344): BMA2099, dITP/XTP pyrophosphatase (Q62HZ7; by sequence model)
- Burkholderia pseudomallei (strain K96243): BPSL2566, dITP/XTP pyrophosphatase (Q63RV4; by sequence model)
- Caenorhabditis briggsae: hap-1, Inosine triphosphate pyrophosphatase (A8XZP2; physiological direction left-to-right; by sequence model)
- Caenorhabditis elegans: hap-1, Inosine triphosphate pyrophosphatase (Q9GYG4; physiological direction left-to-right; by sequence model)
- Caldanaerobacter subterraneus subsp. tengcongensis (strain DSM 15242 / JCM 11007 / NBRC 100824 / MB4) (Thermoanaerobacter tengcongensis): TTE0620, dITP/XTP pyrophosphatase (Q8RC29; by sequence model)
- Campylobacter concisus (strain 13826): Ccon26_02910, dITP/XTP pyrophosphatase (A7ZBP3; by sequence model)
- Campylobacter fetus subsp. fetus (strain 82-40): CFF8240_0274, dITP/XTP pyrophosphatase (A0RMP5; by sequence model)
- Campylobacter hominis (strain ATCC BAA-381 / DSM 21671 / CCUG 45161 / LMG 19568 / NCTC 13146 / CH001A): CHAB381_0009, dITP/XTP pyrophosphatase (A7HZE0; by sequence model)
- Campylobacter jejuni (strain RM1221): CJE1566, dITP/XTP pyrophosphatase (Q5HT36; by sequence model)
- Campylobacter jejuni subsp. doylei (strain ATCC BAA-1458 / RM4099 / 269.97): JJD26997_0276, dITP/XTP pyrophosphatase (A7H1W5; by sequence model)
- Campylobacter jejuni subsp. jejuni serotype O:2 (strain ATCC 700819 / NCTC 11168): Cj1374c, dITP/XTP pyrophosphatase (Q9PMS6; by sequence model)
- Campylobacter jejuni subsp. jejuni serotype O:23/36 (strain 81-176): CJJ81176_1377, dITP/XTP pyrophosphatase (A1W0Z2; by sequence model)
- Campylobacter jejuni subsp. jejuni serotype O:6 (strain 81116 / NCTC 11828): C8J_1293, dITP/XTP pyrophosphatase (A8FN54; by sequence model)
- Candida albicans (strain SC5314 / ATCC MYA-2876) (Yeast): HAM1, Inosine triphosphate pyrophosphatase (Q59N80; physiological direction left-to-right; by sequence model)
- Candida albicans (strain WO-1) (Yeast): HAM1, Inosine triphosphate pyrophosphatase (C4YRQ5; physiological direction left-to-right; by sequence model)
- Candida glabrata (strain ATCC 2001 / BCRC 20586 / JCM 3761 / NBRC 0622 / NRRL Y-65 / CBS 138) (Yeast) (Nakaseomyces glabratus): HAM1, Inosine triphosphate pyrophosphatase (Q6FUV2; physiological direction left-to-right; by sequence model)
- Caulobacter vibrioides (strain ATCC 19089 / CIP 103742 / CB 15) (Caulobacter crescentus): CC_0146, dITP/XTP pyrophosphatase (Q9ABS4; by sequence model)
- Chaetomium globosum (strain ATCC 6205 / CBS 148.51 / DSM 1962 / NBRC 6347 / NRRL 1970) (Soil fungus): CHGG_07793, Inosine triphosphate pyrophosphatase (Q2GW61; physiological direction left-to-right; by sequence model)
- Chlamydia abortus (strain DSM 27085 / S26/3) (Chlamydophila abortus): CAB952, dITP/XTP pyrophosphatase (Q5L4Q6; by sequence model)
- Chlamydia caviae (strain ATCC VR-813 / DSM 19441 / 03DC25 / GPIC) (Chlamydophila caviae): CCA_00982, dITP/XTP pyrophosphatase (Q821F9; by sequence model)
- Chlamydia felis (strain Fe/C-56) (Chlamydophila felis): CF0031, dITP/XTP pyrophosphatase (Q256I5; by sequence model)
- Chlamydia muridarum (strain MoPn / Nigg): TC_0895, dITP/XTP pyrophosphatase (Q9PJD4; by sequence model)
- Chlamydia pneumoniae (Chlamydophila pneumoniae): CPn_0775, dITP/XTP pyrophosphatase (Q9Z7D1; by sequence model)
- Chlamydia trachomatis serovar A (strain ATCC VR-571B / DSM 19440 / HAR-13): CTA_0658, dITP/XTP pyrophosphatase (Q3KL90; by sequence model)
- Chlamydia trachomatis serovar D (strain ATCC VR-885 / DSM 19411 / UW-3/Cx): CT_606, dITP/XTP pyrophosphatase (O84611; by sequence model)
- Chlamydia trachomatis serovar L2 (strain ATCC VR-902B / DSM 19102 / 434/Bu): CTL0869, dITP/XTP pyrophosphatase (B0B8I0; by sequence model)
- Chlamydia trachomatis serovar L2b (strain UCH-1/proctitis): CTLon_0863, dITP/XTP pyrophosphatase (B0BA59; by sequence model)
- Chlorobaculum tepidum (strain ATCC 49652 / DSM 12025 / NBRC 103806 / TLS) (Chlorobium tepidum): CT0330, dITP/XTP pyrophosphatase (Q8KFJ6; by sequence model)
- Christiangramia forsetii (strain DSM 17595 / CGMCC 1.15422 / KT0803) (Gramella forsetii): GFO_1100, dITP/XTP pyrophosphatase (A0M0C9; by sequence model)
- Chromobacterium violaceum (strain ATCC 12472 / DSM 30191 / JCM 1249 / CCUG 213 / NBRC 12614 / NCIMB 9131 / NCTC 9757 / MK): CV_0926, dITP/XTP pyrophosphatase (Q7NZJ6; by sequence model)
- Ciona intestinalis (Transparent sea squirt) (Ascidia intestinalis): Inosine triphosphate pyrophosphatase (F6Y089; physiological direction left-to-right; by sequence model)
- Clostridium acetobutylicum (strain ATCC 824 / DSM 792 / JCM 1419 / IAM 19013 / LMG 5710 / NBRC 13948 / NRRL B-527 / VKM B-1787 / 2291 / W): CA_C2665, dITP/XTP pyrophosphatase (Q97FR2; by sequence model)
- Clostridium perfringens (strain 13 / Type A): CPE2253, dITP/XTP pyrophosphatase (Q8XI68; by sequence model)
- Clostridium tetani (strain Massachusetts / E88): CTC_02388, dITP/XTP pyrophosphatase (Q891I4; by sequence model)
- Colletotrichum graminicola (strain M1.001 / M2 / FGSC 10212) (Maize anthracnose fungus) (Glomerella graminicola): GLRG_03307, Inosine triphosphate pyrophosphatase (E3QBC5; physiological direction left-to-right; by sequence model)
- Coprinopsis cinerea (strain Okayama-7 / 130 / ATCC MYA-4618 / FGSC 9003) (Inky cap fungus) (Hormographiella aspergillata): CC1G_08181, Inosine triphosphate pyrophosphatase (A8NZ80; physiological direction left-to-right; by sequence model)
- Corynebacterium diphtheriae (strain ATCC 700971 / NCTC 13129 / Biotype gravis): DIP1850, dITP/XTP pyrophosphatase (Q6NFN7; by sequence model)
- Corynebacterium efficiens (strain DSM 44549 / YS-314 / AJ 12310 / JCM 11189 / NBRC 100395): CE2400, dITP/XTP pyrophosphatase (Q8FMU9; by sequence model)
- Corynebacterium glutamicum (strain ATCC 13032 / DSM 20300 / JCM 1318 / BCRC 11384 / CCUG 27702 / LMG 3730 / NBRC 12168 / NCIMB 10025 / NRRL B-2784 / 534): Cgl2500, dITP/XTP pyrophosphatase (Q8NMR5; by sequence model)
- Corynebacterium glutamicum (strain R): cgR_2413, dITP/XTP pyrophosphatase (A4QGQ5; by sequence model)
- Corynebacterium jeikeium (strain K411): jk0499, dITP/XTP pyrophosphatase (Q4JX01; by sequence model)
- Corynebacterium urealyticum (strain ATCC 43042 / DSM 7109): cu1465, dITP/XTP pyrophosphatase (B1VGW8; by sequence model)
- Coxiella burnetii (strain RSA 493 / Nine Mile phase I): CBU_0043, dITP/XTP pyrophosphatase (Q83FA3; by sequence model)
- Cryptococcus deneoformans (strain JEC21 / ATCC MYA-565) (Cryptococcus neoformans var. neoformans serotype D): CNA03000, Inosine triphosphate pyrophosphatase (Q5KPF3; physiological direction left-to-right; by sequence model)
- Culex quinquefasciatus (Southern house mosquito) (Culex pungens): CPIJ019949, Inosine triphosphate pyrophosphatase (B0XL39; physiological direction left-to-right; by sequence model)
- Cutibacterium acnes (strain DSM 16379 / KPA171202) (Propionibacterium acnes): PPA1673, dITP/XTP pyrophosphatase (Q6A760; by sequence model)
- Danio rerio (Zebrafish) (Brachydanio rerio): itpa, Inosine triphosphate pyrophosphatase (A5WVX0; physiological direction left-to-right; by sequence model)
- Debaryomyces hansenii (strain ATCC 36239 / CBS 767 / BCRC 21394 / JCM 1990 / NBRC 0083 / IGC 2968) (Yeast) (Torulaspora hansenii): HAM1, Inosine triphosphate pyrophosphatase (Q6BIT7; physiological direction left-to-right; by sequence model)
- Deinococcus deserti (strain DSM 17065 / CIP 109153 / LMG 22923 / VCD115): Deide_19360, dITP/XTP pyrophosphatase (C1CXX6; by sequence model)
- Deinococcus geothermalis (strain DSM 11300 / CIP 105573 / AG-3a): Dgeo_2209, dITP/XTP pyrophosphatase (Q1IW81; by sequence model)
- Deinococcus radiodurans (strain ATCC 13939 / DSM 20539 / JCM 16871 / CCUG 27074 / LMG 4051 / NBRC 15346 / NCIMB 9279 / VKM B-1422 / R1): DR_0179, dITP/XTP pyrophosphatase (Q9RXX6; by sequence model)
- Delftia acidovorans (strain DSM 14801 / SPH-1): Daci_2032, dITP/XTP pyrophosphatase (A9BTA7; by sequence model)
- Desulforamulus reducens (strain ATCC BAA-1160 / DSM 100696 / MI-1) (Desulfotomaculum reducens): Dred_2683, dITP/XTP pyrophosphatase (A4J7Y6; by sequence model)
- Desulfotalea psychrophila (strain LSv54 / DSM 12343): DP0707, dITP/XTP pyrophosphatase (Q6AQD7; by sequence model)
- Dictyoglomus thermophilum (strain ATCC 35947 / DSM 3960 / H-6-12): DICTH_1222, dITP/XTP pyrophosphatase (B5YEU3; by sequence model)
- Dictyostelium discoideum (Social amoeba): itpa, Inosine triphosphate pyrophosphatase (Q54LQ6; physiological direction left-to-right; by sequence model)
- Drosophila melanogaster (Fruit fly): CG8891, Inosine triphosphate pyrophosphatase (Q9VMW7; physiological direction left-to-right; by sequence model)
- Elusimicrobium minutum (strain Pei191): Emin_1305, dITP/XTP pyrophosphatase (B2KEA9; by sequence model)
- Encephalitozoon cuniculi (strain GB-M1) (Microsporidian parasite): ECU04_1180, Inosine triphosphate pyrophosphatase (Q8SS24; physiological direction left-to-right; by sequence model)
- Encephalitozoon intestinalis (strain ATCC 50506) (Microsporidian parasite) (Septata intestinalis): Eint_041160, Inosine triphosphate pyrophosphatase (E0S6S0; physiological direction left-to-right; by similarity)
- Eremothecium gossypii (strain ATCC 10895 / CBS 109.51 / FGSC 9923 / NRRL Y-1056) (Yeast) (Ashbya gossypii): HAM1, Inosine triphosphate pyrophosphatase (Q752Z9; physiological direction left-to-right; by sequence model)
- Erwinia tasmaniensis (strain DSM 17950 / CFBP 7177 / CIP 109463 / NCPPB 4357 / Et1/99): ETA_28410, dITP/XTP pyrophosphatase (B2VEZ3; by sequence model)
- Escherichia coli O157:H7: rdgB, dITP/XTP pyrophosphatase (Q8XCU5; by sequence model)
- Escherichia coli O6:H1 (strain CFT073 / ATCC 700928 / UPEC): rdgB, dITP/XTP pyrophosphatase (Q8FE27; by sequence model)
- Exiguobacterium artemiae (strain DSM 17290 / CCUG 55495 / CIP 109462 / JCM 13490 / 255-15) (Exiguobacterium sibiricum): Exig_2151, dITP/XTP pyrophosphatase (B1YJW5; by sequence model)
- Exiguobacterium sp. (strain ATCC BAA-1283 / AT1b): EAT1b_2634, dITP/XTP pyrophosphatase (C4L4I7; by sequence model)
- Flavobacterium johnsoniae (strain ATCC 17061 / DSM 2064 / JCM 8514 / BCRC 14874 / CCUG 350202 / NBRC 14942 / NCIMB 11054 / UW101) (Cytophaga johnsonae): Fjoh_2403, dITP/XTP pyrophosphatase (A5FH89; by sequence model)
- Flavobacterium psychrophilum (strain ATCC 49511 / DSM 21280 / CIP 103535 / JIP02/86): FP1819, dITP/XTP pyrophosphatase (A6H0L2; by sequence model)
- Francisella tularensis subsp. tularensis (strain SCHU S4 / Schu 4): FTT_1560, dITP/XTP pyrophosphatase (Q5NEQ9; by sequence model)
- Frankia alni (strain DSM 45986 / CECT 9034 / ACN14a): FRAAL1502, dITP/XTP pyrophosphatase (Q0RQL6; by sequence model)
- Fusarium vanettenii (strain ATCC MYA-4622 / CBS 123669 / FGSC 9596 / NRRL 45880 / 77-13-4) (Fusarium solani subsp. pisi): NECHADRAFT_105230, Inosine triphosphate pyrophosphatase (C7YTE3; physiological direction left-to-right; by sequence model)
- Gallus gallus (Chicken): ITPA, Inosine triphosphate pyrophosphatase (F1NLH9; physiological direction left-to-right; by sequence model)
- Geobacillus kaustophilus (strain HTA426): GK2665, dITP/XTP pyrophosphatase (Q5KWI6; by sequence model)
- Geobacter sulfurreducens (strain ATCC 51573 / DSM 12127 / PCA): GSU1794, dITP/XTP pyrophosphatase (Q74C80; by sequence model)
- Giardia intestinalis (strain ATCC 50803 / WB clone C6) (Giardia lamblia): GL50803_7511, Inosine triphosphate pyrophosphatase (A8BKZ6; physiological direction left-to-right; by sequence model)
- Gloeobacter violaceus (strain ATCC 29082 / PCC 7421): glr0532, dITP/XTP pyrophosphatase (Q7NN81; by sequence model)
- Gluconobacter oxydans (strain 621H) (Gluconobacter suboxydans): GOX1281, dITP/XTP pyrophosphatase (Q5FRF4; by sequence model)
- Haemophilus ducreyi (strain 35000HP / ATCC 700724): HD_1348, dITP/XTP pyrophosphatase (Q7VLS3; by sequence model)
- Haemophilus influenzae (strain ATCC 51907 / DSM 11121 / KW20 / Rd): HI_0260, dITP/XTP pyrophosphatase (P44598; by sequence model)
- Halalkalibacterium halodurans (strain ATCC BAA-125 / DSM 18197 / FERM 7344 / JCM 9153 / C-125) (Bacillus halodurans): BH3067, dITP/XTP pyrophosphatase (Q9K8D9; by sequence model)
- Halorhodospira halophila (strain DSM 244 / SL1) (Ectothiorhodospira halophila (strain DSM 244 / SL1)): Hhal_0972, dITP/XTP pyrophosphatase (A1WVN6; by sequence model)
- Helicobacter hepaticus (strain ATCC 51449 / 3B1): HH_1835, dITP/XTP pyrophosphatase (Q7VF43; by sequence model)
- Hydrogenobaculum sp. (strain Y04AAS1): HY04AAS1_0843, dITP/XTP pyrophosphatase (B4U8R9; by sequence model)
- Hyperthermus butylicus (strain DSM 5456 / JCM 9403 / PLM1-5): Hbut_0432, dITP/XTP pyrophosphatase (A2BJY7; by sequence model)
- Idiomarina loihiensis (strain ATCC BAA-735 / DSM 15497 / L2-TR): IL1979, dITP/XTP pyrophosphatase (Q5QY51; by sequence model)
- Ignicoccus hospitalis (strain KIN4/I / DSM 18386 / JCM 14125): Igni_0179, dITP/XTP pyrophosphatase (A8A8W1; by sequence model)
- Kluyveromyces lactis (strain ATCC 8585 / CBS 2359 / DSM 70799 / NBRC 1267 / NRRL Y-1140 / WM37) (Yeast) (Candida sphaerica): HAM1, Inosine triphosphate pyrophosphatase (Q6CV82; physiological direction left-to-right; by sequence model)
- Korarchaeum cryptofilum (strain OPF8): Kcr_1420, dITP/XTP pyrophosphatase (B1L6T7; by sequence model)
- Lactiplantibacillus plantarum (strain ATCC BAA-793 / NCIMB 8826 / WCFS1) (Lactobacillus plantarum): lp_2267, dITP/XTP pyrophosphatase (Q88V20; by sequence model)
- Lactobacillus acidophilus (strain ATCC 700396 / NCK56 / N2 / NCFM): LBA0426, dITP/XTP pyrophosphatase (Q5FLV7; by sequence model)
- Lactobacillus johnsonii (strain CNCM I-12250 / La1 / NCC 533): LJ_0483, dITP/XTP pyrophosphatase (Q74KU4; by sequence model)
- Lactococcus lactis subsp. lactis (strain IL1403) (Streptococcus lactis): ynbD, dITP/XTP pyrophosphatase (Q9CG29; by sequence model)
- Legionella pneumophila (strain Lens): lpl2404, dITP/XTP pyrophosphatase (Q5WTW9; by sequence model)
- Legionella pneumophila (strain Paris): lpp2548, dITP/XTP pyrophosphatase (Q5X245; by sequence model)
- Legionella pneumophila subsp. pneumophila (strain Philadelphia 1 / ATCC 33152 / DSM 7513): lpg2484, dITP/XTP pyrophosphatase (Q5ZSN3; by sequence model)
- Leifsonia xyli subsp. xyli (strain CTCB07): Lxx13570, dITP/XTP pyrophosphatase (Q6AEL0; by sequence model)
- Leishmania major: LMJF_36_4630, Inosine triphosphate pyrophosphatase (Q4Q0V1; physiological direction left-to-right; by sequence model)
